HH Pathway of Drosophila Signaling Pathways (SBML model, repository sybila/biodivine-boolean-models)

Publication: PMID 23868318

A limited number of signalling pathways are involved in the specification of cell fate during the development of all animals. Several of these pathways were originally identified in Drosophila. To clarify their roles, and possible cross-talk, we have built a logical model for the nine key signalling pathways recurrently used in metazoan development. In each case, we considered the associated ligands, receptors, signal transducers, modulators, and transcription factors reported in the literature. Implemented using the logical modelling software GINsim, the resulting models qualitatively recapitulate the main characteristics of each pathway, in wild type as well as in various mutant situations (e.g. loss-of-function or gain-of-function). These models constitute pluggable modules that can be used to assemble comprehensive models of complex developmental processes. Moreover, these models of Drosophila pathways could serve as scaffolds for more complicated models of orthologous mammalian pathways. Comprehensive model annotations and GINsim files are provided for each of the nine considered pathways.

Compartments: extracellular; cytosol

Species
- Pka [extracellular]: symbol S_3; fixed. Protein kinase A UniProt ID: P12370
- Shf [extracellular]: symbol S_4; fixed. Protein Shifted (Shf) UniProt ID: Q9W3W5 Gene Name: shf Gene ID: 31617
- Ttv [extracellular]: symbol S_5; fixed. Tout-velu (TTV), a heparan sulphate copolymerase UniProt ID: Q9V730 Gene Name: ttv
- Rasp [extracellular]: symbol S_6; fixed. Rasp likely palmitoylates UniProt ID: Q9VZU2 Gene Name: rasp Gene ID: 44098
- Boi [extracellular]: symbol S_9; fixed. Brother of iHog (BOI) UniProt ID: Q9W4Y6 Gene Name: boi Gene ID: 31229
- Tow [extracellular]: symbol S_10; fixed. Target of Wingless (TOW) UniProt ID: A8JNM0 Gene Name: tow Gene ID: 38755
- CK1a [extracellular]: symbol S_11; fixed. Casein kinase I alpha
- Lipophorin [extracellular]: symbol S_12; fixed. lipid-transferring molecule Lipophorin
- Gprk2 [extracellular]: symbol S_13; fixed. G protein receptor-coupled kinase 2 (GPRK2) UniProt ID: P32866 Gene Name: Gprk2
- Disp [extracellular]: symbol S_14; fixed. Dispatched (Disp) transmembrane protein [fruit fly] UniProt ID: Q9VNJ5 Gene Name: disp
- iHog [extracellular]: symbol S_19; fixed. Interference Hog (IHOG) UniProt ID: Q9VM64 Gene Name: ihog
- Sgg [extracellular]: symbol S_20; fixed. Protein Kinase Shaggy (Sgg) UniProt ID: Q6A4W4 Gene Name: Sgg Gene ID: 31248
- Slmb [extracellular]: symbol S_21; fixed. F-box protein Supernumary limbs (SLMB) UniProt ID: Q9VDE3 Gene Name: slmb Gene ID: 42504
- Ci_rep [cytosol]: symbol S_1; initial 0; levels 0-1. Cubitus Interruptus (CI) repressor Info for CI (fruit fly): UniProt ID: P19538 Gene Name: ci
- Cos [cytosol]: symbol S_2; initial 0; levels 0-1. Kinesin-like protein Costa (COS) UniProt ID: O16844 Gene Name: cos Gene ID: 3
- Smo [cytosol]: symbol S_7; initial 0; levels 0-1. Smoothened (SMO) UniProt ID: Q29NW6 Gene Name: smo Gene ID: 33196
- SuFu [cytosol]: symbol S_8; initial 0; levels 0-1. Suppressor of Fused protein UniProt ID: W8C1N7 Gene Name: SUFU Gene ID: 51684
- Dlp [cytosol]: symbol S_15; initial 0; levels 0-1. Dally-like proteoglycans (DLP) UniProt ID: Q9GPL5 Gene Name: dlp Gene I
- Ptc [cytosol]: symbol S_16; initial 0; levels 0-1. Patched (ptc) membrane protein UniProt ID: P18502 Gene Name: ptc Gene ID: 35851
- Fu [cytosol]: symbol S_17; initial 0; levels 0-1. Fused (FU) Segment Polarity Gene UniProt ID: P23647 Gene Name: fu
- Targets [cytosol]: symbol S_18; initial 0; levels 0-1. Target nodes from the paper [1]
- Ci_act [cytosol]: symbol S_22; initial 0; levels 0-1. Cubitus Interruptus (CI) activator Info for CI (fruit fly):
- Dally [cytosol]: symbol S_23; initial 0; levels 0-1. Division Abnormally Delayed proteglycans UniProt ID: Q966V5
- Hh [cytosol]: symbol S_24; initial 0; levels 0-1. Hedgehog (HH) segment polarity gene UniProt ID: Q02936 Gene Name: hh Gene ID: 42737

Logical rules
- Ci_rep [cytosol]: level 1 if S_11 = 1 and S_20 = 1 and S_21 = 1 and S_2 = 1 and S_8 = 1 and S_3 = 1; otherwise 0
   inputs: Sgg [extracellular] (activates), Slmb [extracellular] (activates), Cos [cytosol] (activates), CK1a [extracellular] (activates), SuFu [cytosol] (activates), Pka [extracellular] (activates)
   CK1a and Cos and Pka and Sgg and Slmb and Sufu work in conjunction to positively regulate Ci_rep [1, 2, 3, 4, 5, 6, 7, 8, 9, 10, 11, 12, 13]
- Cos [cytosol]: level 1 if not (S_17 = 1 and S_7 = 1); otherwise 0
   inputs: Smo [cytosol] (regulates), Fu [cytosol] (inhibits)
   Fu inhibits Cos [1, 2]. Smo inhibits Cos [1, 3, 4, 5, 6, 7, 8, 9, 10].
- Smo [cytosol]: level 1 if S_13 = 1 and not (S_16 = 1 and S_10 = 1); otherwise 0
   inputs: Gprk2 [extracellular] (activates), Ptc [cytosol] (inhibits), Tow [extracellular] (regulates)
   Gprk2 positively regulates SMO [1, 3]. Tow and Ptc inhibit SMO [1, 2, 4].
- SuFu [cytosol]: level 1 if not (S_17 = 1); otherwise 0
   inputs: Fu [cytosol] (inhibits)
   Fu inhibits SuFu [1, 2]
- Dlp [cytosol]: level 1 if S_5 = 1; otherwise 0
   inputs: Ttv [extracellular] (activates)
   Ttv positively regulates Dlp [1, 2].
- Ptc [cytosol]: level 1 if not (S_24 = 1); otherwise 0
   inputs: Hh [cytosol] (inhibits)
   Hh inhibits ptc [1]
- Fu [cytosol]: level 1 if S_7 = 1; otherwise 0
   inputs: Smo [cytosol] (activates)
   Smo positively regulates Fu [1, 2, 3, 4].
- Targets [cytosol]: level 1 if S_22 = 1 and not (S_1 = 1); otherwise 0
   inputs: Ci_rep [cytosol] (inhibits), Ci_act [cytosol] (activates)
   Ci_act activates Targets, while Ci_rep inhibits them [1, 2].
- Ci_act [cytosol]: level 1 if not (S_2 = 1 and S_21 = 1 and S_8 = 1 and (S_20 = 1 or S_11 = 1 or S_3 = 1)); otherwise 0
   inputs: Sgg [extracellular] (regulates), Slmb [extracellular] (regulates), Cos [cytosol] (inhibits), CK1a [extracellular] (regulates), SuFu [cytosol] (regulates), Pka [extracellular] (regulates)
   CK1a, Cos, Pka, Sgg, Slmb, and SuFu in conjunction inhibit Ci_act [1, 2, 3, 4, 5, 6, 7, 8, 9, 10, 11, 12]
- Dally [cytosol]: level 1 if S_5 = 1; otherwise 0
   inputs: Ttv [extracellular] (activates)
   Ttv positively regulates Dally [1, 2]
- Hh [cytosol]: level 1 if S_19 = 1 and S_4 = 1 and S_12 = 1 and S_23 = 1 and S_14 = 1 and S_6 = 1 and S_15 = 1 and S_9 = 1; otherwise 0
   inputs: Shf [extracellular] (activates), Lipophorin [extracellular] (activates), Dally [cytosol] (activates), Disp [extracellular] (activates), Rasp [extracellular] (activates), iHog [extracellular] (activates), Dlp [cytosol] (activates), Boi [extracellular] (activates)
   Dlp, Boi, Dally, iHOG, Lipophorin, Rasp, Shf [1, 2, 3, 4, 5, 6, 7, 8, 9, 10, 11] in conjunction activate Hh.